Possible Homo sapiens genes, matched automatically to the figure's text: SHH, SMO, SUFU, GLI1, PTEN

Caption: Non-canonical activation of the sonic hedgehog (Shh) pathway. Growth factor binding to their receptors activates two prominent oncogenic pathways, the phosphortidylinositol-3 kinase (PI3K) and mitogen-activated protein kinase (MAPK) pathways. In addition to the canonical activation, Gli1 can be activated by S6 kinase 1 (S6K1)-mediated phosphorylation at Serine 84, leading to nuclear translocation and induction of gene transcription. Gli1 can also be activated by ERK, probably through phosphorylation of its N-terminus by ERK2. Gli2 activity can be regulated by the MAPK pathway through increasing its stability. In addition, the MAPK pathway can activate the Shh pathway by inducing Shh expression through transcriptional upregulation. Gli1 can reciprocally activate the PI3K pathway indirectly by inducing Bmi1 expression, which represses PTEN expression. Crosstalk between the Shh and other oncogenic pathways regulates a variety of cellular functions, including cell proliferation, cell cycle progress, epithelial-to-mesenchymal transition, cell motility and invasiveness, and cancer stem cell (CSC) self-renewal.
Paper: Sonic Hedgehog Signaling in Thyroid Cancer. Xiulong Xu, et al. Front Endocrinol (Lausanne). 2017;8:284. PMC5670164, F2
Pathway figure: Non-canonical activation of the sonic hedgehog (Shh) pathway
